A biochemical reaction

Equation:
ADP + D-Fructose 6-phosphate <=> AMP + D-Fructose 1,6-bisphosphate

Compounds:
ADP (C00008, C10H15N5O10P2)
AMP (C00020, C10H14N5O7P)
D-Fructose 6-phosphate (C00085, C6H13O9P)
D-Fructose 1,6-bisphosphate (C00354, C6H14O12P2)

Substrate-product pairs:
ADP / AMP (RC00002)
D-Fructose 6-phosphate / D-Fructose 1,6-bisphosphate (RC00017)

Pathways:
Glycolysis / Gluconeogenesis (map00010)
Pentose phosphate pathway (map00030)
Methane metabolism (map00680)
Metabolic pathways (map01100)
Biosynthesis of secondary metabolites (map01110)
Microbial metabolism in diverse environments (map01120)
Carbon metabolism (map01200)
Biosynthesis of amino acids (map01230)

Modules:
Glycolysis (Embden-Meyerhof pathway), glucose => pyruvate (M00001)

This reaction is ADP:D-fructose-6-phosphate 1-phosphotransferase.
KEGG reaction R05805

Enzymes:
ADP-specific phosphofructokinase (EC 2.7.1.146)

Orthologs:
ADP-dependent phosphofructokinase/glucokinase (pfkC, K00918)

Cross-references:
RHEA: 20108
